Pathway figure: MP‐mediated analgesia in CFA‐induced inflammatory pain at the spinal level
Paper: A Freshwater Pearl Mussel Polysaccharide Alleviates Inflammatory Pain by Targeting Peripheral Cytokines and Spinal Astroglial NLRP3/GFAP Responses. Chen Hu, et al. Food Sci Nutr. 2026 Mar;14(3). PMC13093352, F5

Caption: Proposed mechanism of MP‐mediated analgesia in CFA‐induced inflammatory pain at the spinal level. CFA‐induced peripheral inflammation elevates levels of pro‐inflammatory cytokines (TNF‐α, IL‐6), leukocytes, and lymphocytes. These factors cross the blood‐nerve barrier, activating spinal astrocytes (as indicated by increased GFAP) and upregulating the expression of NLRP3, a key component of the inflammasome pathway. Based on the established role of this pathway in neuroinflammation, we propose a model in which increased NLRP3 may lead to inflammasome assembly and subsequent caspase‐1‐dependent release of IL‐1β and IL‐18, contributing to neuronal sensitization and pain hypersensitivity. Our data suggest that the freshwater‐derived MP attenuates this pain signaling cascade by suppressing peripheral cytokine production and subsequent astrocyte activation and NLRP3 expression, ultimately alleviating pain behavior
